# Latanoprost Drug Metabolism Action Pathway (PW144767)

Organism: Homo sapiens
Category: Drug Action

## Compounds and other labels in the diagram
Latanoprost